Brain development enabled by ca8 Drer
GO-CAM causal activity model. Organism: Danio rerio.
Gene products: ca8

Activities:
1. activity of ca8 [mutant phenotype: PMID 38581205]
   is causally upstream of or within brain development [mutant phenotype: PMID 38581205]
2. activity of ca8 [mutant phenotype: PMID 38581205]
   is causally upstream of or within thigmotaxis [mutant phenotype: PMID 38581205]